Organism: Chlamydia trachomatis serovar D (strain ATCC VR-885 / DSM 19411 / UW-3/Cx)

Sub-pathway: 3-deoxy-D-manno-octulosonate from D-ribulose 5-phosphate
Step 2 of 3: 2-dehydro-3-deoxyphosphooctonate aldolase, gene kdsA (CT_655), UniProt P0CD74, EC 2.5.1.55
  D-arabinose 5-phosphate + phosphoenolpyruvate + H2O = 3-deoxy-alpha-D-manno-2-octulosonate-8-phosphate + phosphate [RHEA:14053]
  Location: Cytoplasm

Pathway: 3-deoxy-D-manno-octulosonate biosynthesis (carbohydrate biosynthesis) in Chlamydia trachomatis serovar D (strain ATCC VR-885 / DSM 19411 / UW-3/Cx).
